Pathway figure: Enzymes and intermediate products of the heme synthesis pathway
Paper: Management of hyponatremia associated with acute porphyria—proposal for the use of tolvaptan. Isabel Solares, et al. Ann Transl Med. 2020 Sep;8(17):1098. PMC7575966, Figure 1
Text mining of the figure suggests these Homo sapiens genes: UROD, ALAD, FECH, UROS

Caption: Enzymes and intermediate products of the heme synthesis pathway. Heme synthesis is an important metabolic pathway present in all nucleated cells of the body where its final product is the cofactor of essential hemoproteins involved in biological functions: oxygen binding and transport (myoglobin and hemoglobin), electron transport (cytochromes of the mitochondrial respiratory chain), catalytic decomposition of hydrogen peroxide (peroxidases and catalases), synthesis of steroid hormones and oxidative metabolism of exogenous and endogenous compounds (mitochondrial and microsomal cytochromes of the P450 complex), tryptophan degradation (tryptophan pyrrolase) and nitric oxide synthesis (nitric oxide synthetase). Heme is also essential as substrate for heme oxygenase (HO) to yield carbon monoxide (CO) and biliverdin, which is subsequently reduced to bilirubin by cytosolic biliverdin reductase. CO is a strong vasodilatory, anti-inflammatory and immunomodulatory agent and both biliverdin and bilirubin are efficient scavengers of reactive oxygen species thus reducing the formation of peroxidation products. About 80% of daily heme synthesis occurs in the erythropoietic lineage and hepatocytes synthesize about 15% of total daily body heme. A delicate regulation of the route is essential because both heme and its intermediate metabolites are toxic at high concentrations. The ALA-synthetase (ALAS) is the first enzyme and rate-limiting reaction in heme synthesis. It has two isoenzymes, one ubiquitous (ALAS1) and the other erythroid (ALAS2). Heme regulates ALAS1 by a negative feedback mechanism, its translocation to the mitochondria and degradation. ALAS2 is characterized by high steady state level and is tied to availability of iron. In addition, the first four enzymes have specific erythroid and housekeeping promoters. Finally, the pathway is highly compartmentalized, the first and the final three steps are catalyzed by proteins that reside in the mitochondria while the remaining four steps are catalyzed in the cytosol. Each porphyria is caused by a loss or gain function of one of the enzymes involved in the pathway leading to overproduction and accumulation of porphyrins and/or their precursors. Accumulation of early pathway intermediates (ALA and PBG) leads to neurologic symptoms. These simple molecules are exclusively eliminated by urine. Four monopyrrol PBG are cyclized to form a porphyrinogen molecule. Oxidation of these tetrapyrrole rings lacking metal, leads to the fluorescence responsible for the phototoxic effects primarily affecting the skin. Porphyrinogen excretion (and its corresponding oxidized molecule, the porphyrin) is conditioned by their water solubility. While octacarbonyl URO is water-soluble, dicarboxylic PROTO is hydrophobic and is removed by biliary excretion and through the feces. The tetracarboxylic COPRO is preferably eliminated by bile but also by urine. White boxes represent the intermediate products: ALA, δ-aminolaevulinic acid; PBG, porphobilinogen (also known as Hydroxymethylbilane, HMB); UROgen, uroporphyrinogen; COPROgen, coproporphyrinogen; PROTOgen, protoporphyrinogen. Red boxes are porphyrins, resulting from the oxidation of the corresponding porphyrinogens: URO, uroporphyrin; COPRO, coproporphyrin; PROTO, protoporphyrin. Yellow boxes are enzymes: ALA-S, Amino-aminolaevulinic synthase; ALA-D, Aminolaevulinic acid dehydratase; PBGD, Porphobilinogen deaminase (also known as Hydroxymethylbilane Synthase, HMBS); UROS, Uroporphyrinogen III synthase; UROD, Uroporphyrinogen Decarboxylase; COPROX, Coproporphyrinogen Oxidase, PROTOX, Protoporphyrinogen Oxidase; FECH, ferrochelatase.
